N-acetyltaurine and Acetylcarnitine Production for the Mitochondrial Acetyl-CoA Regulation in Skeletal Muscles during Endurance Exercises
N-acetyltaurine and Acetylcarnitine Production for the Mitochondrial Acetyl-CoA Regulation in Skeletal Muscles during Endurance Exercises. Teruo Miyazaki, et al. Metabolites. 2021 Aug;11(8):522. PMC8401229, F1

The preventive mechanisms for acetyl-CoA accumulation in the mitochondria through the acetylation of taurine and carnitine. An excess accumulation of mitochondrial acetyl-CoA metabolized from fatty acid and acetate would cause the metabolic stagnation of the glycolytic pathway as negative feedback through allosteric inhibition of PDH. To prevent the accumulation of mitochondrial acetyl-CoA, taurine and carnitine play buffering roles on the acetyl moiety of mitochondrial acetyl-CoA. Consequently, ACT and NAT are produced from fatty acids and acetate, respectively, and then excreted to extracellular fluids. Abbreviations: ACT; acetylcarnitine, ACS; acyl-CoA synthetase, ACS2; acetyl-CoA synthetase 2, CACT; carnitine acylcarnitine translocase, CPT; carnitine palmitoyl transferase, CrAT; carnitine acetyltransferase, CT; carnitine, GLUT4; glucose transporter 4, MCT; monocarboxylate transporter, NAT; N-acetyltaurine, OCTN2; organic anion transporter 2, PDH; pyruvate dehydrogenase.

Automatic matches of the figure's words to Mus musculus gene names (unchecked): Crat, act, Cpt2
